Cerebellar and Striatal Implications in Autism Spectrum Disorders: From Clinical Observations to Animal Models
Cerebellar and Striatal Implications in Autism Spectrum Disorders: From Clinical Observations to Animal Models. Mathieu Thabault, et al. Int J Mol Sci. 2022 Feb;23(4):2294. PMC8874522, F2

Basal ganglia modifications in ASD. Basal ganglia network is shown to be deeply affected in ASD models. The main alterations are found at 4 points of interest (A,B,C,D). Striatal local inhibition mediated by PV interneurons. (A) is altered in some ASD models like Shank1−/− and Shank3B−/− mice [], VPA mice [] or Cntnap2−/− mice []. Responsible of feed-forward inhibition, alteration of these interneurons may lead to altered MSNs’ functionality. Interestingly, corticostriatal pathway (B) is widely described as altered in ASD models. For instance, in Ngln−/− mice, Ngln3−/− mice, Shank3−/− mice [] or Shank2−/− rats [], alterations of the glutamatergic transmission onto MSNs are reported. Thus, alterations of plasticity were also highlighted in Shank3e4-22−/− mice []. However, the dichotomy between direct and indirect pathway allows to highlight some pathway-specific alteration. On the one hand, some alterations were found to be specific of the indirect pathway (C), like an increase of DRD2 expression in the striatum, leading to a dopaminergic imbalance in favor of the indirect pathway [,]. On the other hand, some alterations were found to be specific to the direct pathway (D) as alteration of synaptic transmission has been highlighted in DRD1 MSNs but not DRD2 in NL3-cKO mice []. Thus, in Nlgn1−/− mice, the AMPA/NMDA ratio was found to be reduced specifically in direct pathway MSNs [], leading to an altered response.

Text mining of the figure suggests these Homo sapiens genes: MSN, DRD2, DRD1, GPI
